The pyruvate carboxylase-pyruvate dehydrogenase axis in islet pyruvate metabolism
The pyruvate carboxylase-pyruvate dehydrogenase axis in islet pyruvate metabolism. Mary C. Sugden, et al. Islets. 2011 Nov 1;3(6):302-319. PMC3329512, F7

Figure 7. Role of a novel pathway of acyl-CoA synthesis in human islets. Human islets are characterized by elevated succinyl-CoA:3-ketoacid-CoA transferase (SCOT) and acetoacetyl-CoA synthetase (AAS), which form mitochondrial acetoacetate and permit the formation of cytosolic acyl-CoA respectively. This pathway may be more active in human compared with rodent β-cells due to lower pyruvate carboxylation as a result of lowered PC expression and activity (and thus greater pyruvate decarboxylation via PDC) compared with rodent islets. ACAT, acetyl-CoA acetyltransferase; ACC, acetyl-CoA carboxylase; ACL, ATP-citrate lyase; CIC, citrate isocitrate carrier; FAS, fatty acid synthase; MPC, mitochondrial pyruvate carrier; PC, pyruvate carboxylase; PDC, pyruvate dehydrogenase complex; SCOT, succinyl-CoA:3-ketoacid-CoA transferase.

Text mining of the figure suggests these Homo sapiens genes: PC, PDC, CIC, FAS
